Plekha1, pleckstrin homology domain containing, family A (phosphoinositide binding specific) member 1 (Rattus norvegicus)

Lipid-related gene in the LIPID MAPS Proteome Database (LMP013449). Gene ID 361659. UniProt A1A5P7.

Synonyms: RGD1564153;
Map Location: 1q37
Similarity: Contains 2 PH domains
GO function: phosphatidylinositol-3,4-bisphosphate binding (IEA)
GO process: androgen metabolic process (IEA); B cell receptor signaling pathway (IEA); cellular response to hydrogen peroxide (IEA); establishment of protein localization (IEA); estrogen metabolic process (IEA); face morphogenesis (IEA); Leydig cell differentiation (IEA); luteinization (IEA); multicellular organism growth (IEA); negative regulation of protein kinase B signaling (IEA); palate development (IEA); phosphatidylinositol 3-kinase signaling (IEA); platelet-derived growth factor receptor signaling pathway (IEA); post-embryonic development (IEA); ruffle organization (IEA); skeletal system morphogenesis (IEA); spermatogenesis (IEA)
GO component: cytoplasm (IEA); extracellular vesicular exosome (IEA); nucleus (IEA); ruffle membrane (IEA)
Domains: Pleckstrin homology domain; Pleckstrin homology-like domain